Biotin carboxyl carrier protein of acetyl-CoA carboxylase (accB, PA4847); also called BCCP

Organism: Pseudomonas aeruginosa PAO1
General function: Involved in acetyl-CoA carboxylase activity
Specific function: This protein is a component of the acetyl coenzyme A carboxylase complex; first, biotin carboxylase catalyzes the carboxylation of the carrier protein and then the transcarboxylase transfers the carboxyl group to form malonyl-CoA

Reactions:
Acetyl-CoA + Carboxybiotin-carboxyl-carrier protein <=> Malonyl-CoA + Holo-[carboxylase]
a biotinylated [BCCP dimer] + Adenosine triphosphate + Hydrogen carbonate => carboxylated-biotinylated [BCCP dimer] + Hydrogen ion + ADP + Phosphate

Metabolites:
Acetyl-CoA; Adenosine triphosphate; ADP; Hydrogen carbonate; Hydrogen ion; Malonyl-CoA; Phosphate

Gene Ontology:
Component: acetyl-CoA carboxylase complex; macromolecular complex; protein complex
Function: acetyl-CoA carboxylase activity; binding; biotin binding; catalytic activity; CoA carboxylase activity; ligase activity; ligase activity, forming carbon-carbon bonds; vitamin binding
Process: carboxylic acid metabolic process; cellular metabolic process; fatty acid biosynthetic process; fatty acid metabolic process; metabolic process; monocarboxylic acid metabolic process; organic acid metabolic process; oxoacid metabolic process